Text mining of the figure suggests these Homo sapiens genes: ALOX15B, IGBP1, DLL4, ALOX15, EEF1B2P2, BHLHE22, APOBEC3C

Caption: 15-LOX pathway. (A). Linoleic acid C18:2n-6 can be converted by 15-LOX-1 and 15-LOX-2 into 13-HpODE. This compound can then be converted into 13-HODE and 13-oxo-ODE. (B) 15-LOX-1 and 15-LOX-2 can convert ARA C20:4n-6 into 15-HpETE. 15-LOX-1 can also convert this fatty acid into 12-HpETE. 15-HpETE can then be converted into EXA4 and into cysteinyl-eoxins EXC4, EXD4, and EXE4. 15-HpETE can also be converted into hepoxilins 14,15-HxA3 11S, and 14,15-HxB3 13R. 14,15-HxA3 11S can be converted to cysteinyl hepoxilins, such as 14,15-HxA3-C 11S.
Paper: Synthesis and Significance of Arachidonic Acid, a Substrate for Cyclooxygenases, Lipoxygenases, and Cytochrome P450 Pathways in the Tumorigenesis of Glioblastoma Multiforme, Including a Pan-Cancer Comparative Analysis. Jan Korbecki, et al. Cancers (Basel). 2023 Feb;15(3):946. PMC9913267, F6
Pathway figure: Synthesis and Significance of Arachidonic Acid, a Substrate for Cyclooxygenases, Lipoxygenases, and Cytochrome P450 Pathways in the Tumorigenesis of Glioblastoma Multiforme, Including a Pan-Cancer Comparative Analysis
